SBML model, repository matthiaskoenig/sbmlutils: NoisyRing.ode

XPP model
This model was converted from XPP ode format to SBML using sbmlutils-0.1.5a6.
# This is an XPP realization of the noisy ring model that appears in # Goldberg JA, Rokni U and Sompolinsky H. Patterns of Ongoing Activity and the # Functional Architecture of the Primary Visual Cortex. Neuron, 42:489-500 (2004).
# must have the file CosIntCol20.tab in the same directory as NoisyRing.ode
# In order to see the population activity do # Viewaxes, Array and then fill out # *Column 1:m11 # NCols:20 # Row 1:0 # NRows:4000 # RowSkip:5 # Zmin:0 # and adjust Zmax according to your simulation
# The phase diagram of this model is shown in fig. 3A of the above paper. In order to # get a noisy "hill" of activity lambda must be larger than 1 and mu must be positive.
# parameters (gain and mean of Gaussian noise) p lambda=1.8, mu=1 # mu here is equivalent to T/Sigma_n in the figure in the paper. # note lambda=1.1, mu=5 are other possible defaults
# threshold linear gain function sl(x)=max(x,0)
# stochastic integration, w is local uncorrelated Gaussian white noise weiner w[11..30]
#the model m[11..30]'=-m[j]+sl(2*lambda*h([j-11])+w[j]+mu)
#Coupling Matrix table coscol CosIntCol20.tab # this table is cosine coupling divided by 20 # recurrent feedback is given by h special h=mmult(20,20,coscol,m11);
# order parameters of model rnull=sum(0,19) of (shift(m11,i'))/20 rfundc=sum(0,19) of (shift(m11,i')*cos(2*pi*i'/20))/20 rfunds=sum(0,19) of (shift(m11,i')*sin(2*pi*i'/20))/20 aux r0=rnull aux r1=sqrt(rfundc^2+rfunds^2) aux phiang=atan(rfunds/rfundc)
# r1 is order 1 for a "hill of activity" and is order 1/sqrt(20) otherwise
@ total=1000,xlo=0,xhi=1000,ylo=0,yhi=10,dt=0.05,bounds=10000,meth=euler
d
This file has been produced by sbmlutils.
Copyright © 2017 Matthias Koenig
Redistribution and use of any part of this model, with or without modification, are permitted provided that the following conditions are met:
Redistributions of this SBML file must retain the above copyright notice, this list of conditions and the following disclaimer.
Redistributions in a different form must reproduce the above copyright notice, this list of conditions and the following disclaimer in the documentation and/or other materials provided with the distribution.


Rules and equations
- (variable not named in the file) = max(x, 0)
- rnull = 
- rfundc = 
- rfunds = 
- r0 = rnull
- r1 = sqrt(rfundc^2 + rfunds^2)
- phiang = arctan(rfunds / rfundc)

Functions
- max(x, y) = {x if x > y; otherwise y}
- min(x, y) = {x if x < y; otherwise y}
- heav(x) = {0 if x < 0; 0.5 if x = 0; 1 if x > 0}

Parameters
lambda = 1.8; mu = 1